Pathway figure: Engineering the expression of plant secondary metabolites-genistein and scutellarin through an efficient transient production platform in Nicotiana benthamiana L.
Paper: Engineering the expression of plant secondary metabolites-genistein and scutellarin through an efficient transient production platform in Nicotiana benthamiana L. Xinghao Yao, et al. Front Plant Sci. 2022;13:994792. PMC9485999, F1

Caption: A schematic illustrating the assembly of multigene constructs based on the GGC. (A) Recognition sequence, cleavage site, and post-cleavage overhangs of two type IIS restriction enzymes (BsaI and BpiI). (B) The BsaI recognition sites (GGTCTC) and specific fusion sites (e.g., GGAG and ACAA) on both sides of each Level-0 module (e.g., promoter, UTR, ORF, 2A, and terminator) were introduced by primers. (C) Level-1 module digestion-ligation process. Each expression cassette was assembled into Level-1 destination vectors. (D) The final Level-2 modules construction process. Multiple Level-1 modules formed the final vector via a one-step digestion-ligation reaction of BpiI and T4 ligase. (E) Schematic diagram of T-DNA regions containing pathway genes involved in the synthesis of genistein and scutellarin. Part A, genistein; Part B, scutellarin; NPTII, aminoglycoside phosphotransferase from Tn5; Ω, tobacco mosaic virus 5′-leader sequence. 2A, Thosea asigna virus 2A.
